MNXR104594: Degradation of starch300 by phosphorylase, amylase, dextrinase, maltase (chloroplast), 1:3 glc-A:g1p (light-dep rxn)

Reaction: 75 alpha-D-glucose + 225 D-glucopyranose 1-phosphate = Starch n=300 repeat units (80 repeat units amylose, 220 repeat units amylopectin, corresponds to maize starch) + 225 phosphate + 74 H2O
Not balanced or not checked.
Compounds:
- alpha-D-glucose (MNXM1105027; chebi:17925), C6H12O6, charge 0, SMILES OC[C@H]1O[C@H](O)[C@H](O)[C@@H](O)[C@@H]1O
- D-glucopyranose 1-phosphate (MNXM1364212; chebi:57629), C6H11O9P, charge -2, SMILES O=P([O-])([O-])OC1O[C@H](CO)[C@@H](O)[C@H](O)[C@H]1O
- Starch n=300 repeat units (80 repeat units amylose, 220 repeat units amylopectin, corresponds to maize starch) (MNXM146233; biggM:starch300)
- phosphate (MNXM9; chebi:43474), HO4P, charge -2, SMILES [H]OP(=O)([O-])[O-]
- H2O (WATER; mnx:WATER), H2O, charge 0, SMILES [H]O[H]

The same reaction in each source database:
- BiGG STARCH300DEGRA (Degradation of starch300 by phosphorylase, amylase, dextrinase, maltase (chloroplast), 1:3 glc-A:g1p (light-dep rxn)): 225 D-Glucose 1-phosphate + 75 Alpha-D-glucose = 74 H2O H2O + 225 Phosphate + Starch n=300 repeat units (80 repeat units amylose, 220 repeat units amylopectin, corresponds to maize starch)
